Obp2a (MGI:MGI:2387617)
GO-CAM causal activity model. Organism: Mus musculus.

Annotated activities:
- Obp2a acts causally upstream of or within glucose homeostasis [PMID 21908604]
- Obp2a acts causally upstream of or within insulin receptor signaling pathway [PMID 21135134]
- Obp2a acts causally upstream of or within positive regulation of fatty acid beta-oxidation [PMID 21908604]
- Obp2a acts causally upstream of or within negative regulation of gluconeogenesis (occurs in liver) [PMID 21135134]
- Obp2a acts causally upstream of or within regulation of glucose metabolic process [PMID 21135134]
- Obp2a acts causally upstream of or within negative regulation of lipid biosynthetic process [PMID 21908604]
Other statements:
- Obp2a (located in extracellular region) [PMID 21135134]